Pyruvate fermentation in Haemophilus influenzae (strain ATCC 51907 / DSM 11121 / KW20 / Rd)

Class: Fermentation

Sub-pathway: formate from pyruvate
Step 1 of 1: Formate acetyltransferase, gene pflB (HI_0180), UniProt P43753, EC 2.3.1.54
  formate + acetyl-CoA = pyruvate + CoA [RHEA:11844]
  Location: Cytoplasm
  Function: Catalyzes the conversion of pyruvate to formate and acetyl-CoA.
